Automatic matches of the figure's words to Homo sapiens gene names (unchecked): EPO, TPO, CXCR4, VEGFA

Caption: Regulation of neo-vascularization by SDF-1. The chemokine SDF-1 is produced by hypoxic conditions, vascular injury or tumors, and is released in the circulation. SDF-1 signaling induces a complex remodeling of the BM microenvironment involving proteases, Kit-ligand (KitL) and NO production, leading to mobilization of CXCR4+ angiogenic cells. Ultimately, SDF-1 expression in the neo-angiogenic niche recruits CXCR4+ cells and mediates their proper retention, differentiation and pro-angiogenic activities in coordination with other angiogenic factors such as VEGF-A.
Paper: The SDF-1–CXCR4 signaling pathway: a molecular hub modulating neo-angiogenesis. Isabelle Petit, et al. Trends Immunol. ;28(7):299-307. PMC2952492, Figure 1
Pathway figure: Regulation of neo-vascularization by SDF-1
